1-Hexacosanoyl-2-acyl-[phosphoglycerolipid]
KEGG compound C22017

Properties:
- Formula: C30H57O8PR2

Reactions:
- 1-Hexacosanoyl-2-acyl-[phosphoglycerolipid] + 2 Ferrocytochrome b5 + Oxygen + 2 H+ <=> 1-[(17Z)-Hexacos-17-enoyl]-2-acyl-[phosphoglycerolipid] + 2 Ferricytochrome b5 + 2 H2O (R12233, EC 1.14.19.75)

Comment:
- Generic compound in reaction hierarchy

Cross-references:
- PubChem: 384585077
